Reaction: H(+) (MNXM1) [side 1] + beta-D-ribofuranose (MNXM3548) [side 1] + ADP (MNXM40333) [side 1] + phosphate (MNXM9) [side 1] = beta-D-ribofuranose (MNXM3548) [side 2] + ATP (MNXM3) [side 1] + H2O (WATER) [side 1]
Mass and charge balanced. Transport between compartments.
Compounds:
- H(+) (MNXM1; mnx:PROTON), H, charge 1, SMILES [H+]
- beta-D-ribofuranose (MNXM3548; chebi:47002), C5H10O5, charge 0, SMILES OC[C@H]1O[C@@H](O)[C@H](O)[C@@H]1O
- ADP (MNXM40333; chebi:456216), C10H12N5O10P2, charge -3, SMILES NC1=NC=NC2=C1N=CN2[C@@H]1O[C@H](COP(=O)([O-])OP(=O)([O-])[O-])[C@@H](O)[C@H]1O
- phosphate (MNXM9; chebi:43474), HO4P, charge -2, SMILES [H]OP(=O)([O-])[O-]
- ATP (MNXM3; chebi:30616), C10H12N5O13P3, charge -4, SMILES NC1=NC=NC2=C1N=CN2[C@@H]1O[C@H](COP(=O)([O-])OP(=O)([O-])OP(=O)([O-])[O-])[C@@H](O)[C@H]1O
- H2O (WATER; mnx:WATER), H2O, charge 0, SMILES [H]O[H]

The same reaction in each source database:
- ModelSEED: H2O [inside] + ATP [inside] + beta-D-Ribofuranose [outside] = ADP [inside] + Phosphate [inside] + H+ [inside] + beta-D-Ribofuranose [inside]

Names: monosaccharide-transporting ATPase; 3.6.3.17-RXN.ce.metaexp.CPD0-1108_CPD0-1108; ATP phosphohydrolase (monosaccharide-importing)
EC numbers: 3.6.3.17 (Transferred entry: 7.5.2.8)
Source identifiers: ModelSEED rxn18435
MetaNetX MNXR174757
